# Calcium/phospholipid-binding
Organism: Homo sapiens
Source: UniProt keyword, keyword

Members (15):
- ANXA1, ANXA11, ANXA13, ANXA2, ANXA2P2, ANXA3, ANXA4, ANXA5, ANXA6, ANXA7, ANXA8, ANXA8L1, DOC2A, DOC2B, PCLO